DNAAF3-AS1 (Homo sapiens): relations recorded in Comparative Toxicogenomics Database

DNAAF3-AS1 is affected by methylarsonous acid [PMID 23487506].